Category: PARs
Organism: Homo sapiens
Source: CellChatDB complex, pathway

Members (12):
CTSG, F2, F2R, F2RL1, F2RL2, F2RL3, GZMA, PARD3, PLG, PRSS1, PRSS2, PRSS3